Hippocampal anatomy, Altered leads to Hippocampal Physiology, Altered
Key event relationship 749, AOP-Wiki
Upstream event: Hippocampal anatomy, Altered
Downstream event: Hippocampal Physiology, Altered

Taxa (evidence): rat (moderate), mouse (moderate), human
Life stages: During brain development (high)
Sex: Male (high), Female (high)

Part of:
- Upregulation of Thyroid Hormone Catabolism via Activation of Hepatic Nuclear Receptors, and Subsequent Adverse Neurodevelopmental Outcomes in Mammals (AOP 8)
- Inhibition of Thyroperoxidase and Subsequent Adverse Neurodevelopmental Outcomes in Mammals (AOP 42)
- Sodium Iodide Symporter (NIS) Inhibition and Subsequent Adverse Neurodevelopmental Outcomes in Mammals (AOP 134)
- Thyroid Receptor Antagonism and Subsequent Adverse Neurodevelopmental Outcomes in Mammals (AOP 300)
- Binding to voltage gate sodium channels during development leads to cognitive impairment (AOP 442)

Description:
The hippocampus is a highly integrated and organized communication and information processing network with millions of interconnections among its constitutive neurons (see Andersen et al, 2006). Neuronal spines are the primary site of action for synaptic interface between neurons. Although difficult to measure due to their small size, large number and variable shapes, changes in the frequency and structure of dendritic spines of hippocampal neurons has dramatic effects on synaptic physiology and plasticity (Harris et al., 1984). Anatomical integrity at a more macro-level is also essential for physiological function. The connectivity of axons emanating from one set of cells that synapse on the dendrites of the receiving cells must be intact for effective communication between neurons to be possible. Synaptogenesis is a critical step for neurons to be integrated into neural networks during development. Changes in the placement of cells within the network due to delays or alterations in neuronal migration, the absence of a full proliferation of dendritic arbors and spines upon which synaptic contacts are made, and the lagging of transmission of electrical impulses (e.g., due to insufficient myelination) will independently and cumulatively impair synaptic function.
It is also well documented that at the molecular level (mainly based on studies in genetically modified mouse models summarized in Appendix C table) that disruption in the expression of pre- and post-synaptic proteins involved in the presynaptic vesicular docking, fusion or release of neurotransmitters impair stabilization of synapses during development. This ultimately alters cytoarchitecture at the macro and ultrastructural level and leads to modification in the physiological integrity of neural circuits in the mature brain. The functional impact of these macro- and micro- alterations hippocampus at the structural level are most often revealed by deficits in neurotransmission and activity-dependent plasticity.

Evidence collection:
Most of the text in this KER was reviewed and revised as part of the OECD AOP project and approved in 2019. This text was developed using standard literature search procedures set to identify any links between anatomical changes in the hippocampus and subsequent changes in hippocampal physiology. The most important resulting papers were identified as having measured both KE5 and KE6. This was updated by a recent systematic search conducted by EFSA in 2021 and 2022 (see Appendix B of EFSA technical report, 2024). Additional papers, including those using gene models, were identified, and added to the text.

Weight of evidence:
The weight of evidence supporting the relationship between structural abnormalities in brain induced and altered synaptic function is moderate. There is no doubt that altered structure can lead to altered function. Many examples from knock out models, genetic mutations, prenatal alcohol, nutritional deficits demonstrate a correlative link between altered structure and impaired synaptic function within the hippocampus (Gil-Mohapel et al., 2010; Berman and Hannigan, 2000; Grant et al., 1992; Palop et al., 2010; Ieraci and Herrera, 2007). However, the scientific understanding of the causative and quantitative relationship between the two KEs is incomplete.

Biological plausibility:
The biological plausibility of alterations in hippocampal structure impacting synaptic function and plasticity in the brain is strong. Because synaptic transmission in the hippocampus relies on the integrity of contacts and the reliability of electrical and chemical transmission between pre- and post-synaptic neurons, it is well accepted that interference on the anatomical levels will largely impact the functional output on the neurophysiological level (Knowles, 1992; Schultz and Engelhardt, 2014).
Extensive research has provided substantial data on the characteristics supporting a direct link between alterations in neuronal anatomy (axon and dendritic spines morphology, shape and density, vesicular proteins and release, synaptogenesis and neuronal network formation) and neurotransmission, particularly in the context of activity-dependent changes in synaptic strength (synaptic plasticity), best exemplified in the phenomenon of long-term potentiation (LTP). For instance, spine structure is closely linked to synapse function, as the size of spine heads scales with synaptic strength (Matsuzaki et al., 2001; Noguchi et al., 2011). Moreover, the shape and number of spines can be modified by the induction of synaptic plasticity (Matsuzaki et al., 2001; Tønnesen et al., 2014; Zhou et al., 2004). These anatomical alterations in hippocampus lead to changes in the electrophysiological properties of this brain region. Specifically, they serve as physiological readouts of hippocampal function at the synaptic level. The most common physiological readouts were revealed as impairments in basal neurotransmission, synaptic inhibition, and synaptic plasticity (LTP and LTD) (Schnell et al.,2002; Ehrlich & Malinow, 2004; Schmeisser et al., 20129). As detailed in KER4, these same activity-dependent processes are invoked as mechanistic underpinnings for how neuronal activity affects structure, particularly in the developing brain.

Empirical evidence:
Empirical support for this KER is rated as moderate. There is no doubt that alterations of the structure of the hippocampus can lead to alterations of its function. Both in vivo and in vitro studies have demonstrated changes in glial and neuronal cell number or morphology impact physiological function in the hippocampus. Alterations in neurite number, length and complexity have been documented in hippocampal slice cultures with corresponding changes in synaptic function (Hosokawa et al., 1995). Chemical stressors (e.g., prenatal alcohol, developmental Pb exposure, hypoxia), nutritional deficits, and selective lesion models demonstrate a correlative link between altered structure and impaired synaptic function within the hippocampus (Gil-Mohapel et al., 2010; Berman and Hannigan, 2000; Palop et al., 2010; Ieraci and Herrera, 2007). Numerous examples of a direct linkage between hippocampal anatomy and hippocampal physiology are evident in knock out or transgenic mouse models (e.g., Lessman et al., 2011), a few of which are detailed below.
Mutations of the tyrosine kinase gene Fyn during development increased the number of neurons in the dentate gyrus and CA subfields of the hippocampus. Fyn mutant mice also exhibited impairments in long-term potentiation in hippocampal CA1 whereas two other forms of short-term plasticity remained intact (Grant et al., 1992).
Neoregulin-2 (NRG2) is a growth factor that is highly expressed in the hippocampal dentate gyrus where it contributes to synaptogenesis of newborn granule cells. In hippocampal slice cultures, inducible microRNA targeting strategies have shown that suppression of NRG2 reduced synaptogenesis of inhibitory neurons and impaired dendritic outgrowth and maturation of glutamatergic synapses. These anatomical alterations were accompanied by reductions in the amplitude of excitatory synaptic currents. The magnitude of the impairment was dependent on the timing of the infection and could be eliminated with overexpression of NRG2 in this in vitro model (Lee et al., 2015).
Brain-derived neurotrophic factor (BDNF) activation of CREB-activated gene expression plays a documented role in hippocampal synaptogenesis, dendrite formation, and synaptic plasticity in the developing and adult nervous systems (Lessmann et al., 2011; Panja and Bramham, 2014). Jacob is a protein that translocates to the nucleus upon activation of BDNF-dependent pathways and is involved in both neuronal plasticity and neurodegeneration. Hippocampal neurons in culture derived from Jacob/Nsmf knockout mice exhibit shorter neurites with reduced branching and fewer synaptic contacts. This effect was specific to hippocampal neurons, as cortical cells derived from the same animals did not display these abnormalities. In vivo, these animals exhibited a reduction of dendritic complexity of CA1 neurons, lower number of branches, and decreased spine density. Deficits in synaptic plasticity in the form of LTP accompanied these structural impairments (Spilker et al., 2016).
Knockout of PSD-95 (a post-synaptic protein which regulates AMPA-R trafficking and synaptic maturation) impaired long-term depression in CA1 neurons and decreased synaptic strength. Loss of PSD-95 thwarted the developmental increase in the number of functional AMPA-Rs expressing synapsis and prevented developmental changes in spine density and morphology (decreased spine size, a larger number of transient spines that were less stable), arresting synapses in a more immature state (Ehrlich et al., 2007). However, overexpression of PSD-95 increased synaptic strength (by enhancing LTD (Schnell et al.,2002; Ehrlich & Malinow, 2004).
IKK/NF-κB signaling is critically involved in synapse formation and spine maturation in the adult brain. IKK/NF-κB blockade in hippocampus of mutant animals was associated with reduced levels of mature spines and postsynaptic proteins (PSD95, SAP97, GluA1), and AMPAR-mediated basal synaptic transmission was suppressed. Exogenous Igf2 (IKK/NF-κB target) was able to restore synapse density and promote spine maturation (Schmeisser et al., 2012).
In Alzheimer’s Disease, amyloid-β protein accumulates in the hippocampus and leads to the formation of amyloid plaques, neuritic dystrophy and aberrant sprouting of axon terminals of the hippocampus. In a developmental germ-line knockout mouse model, high levels of amyloid-β induced aberrant neuronal network excitability and altered innervation of inhibitory interneurons. Deficits in hippocampal plasticity were seen in the dentate gyrus without change in basal levels of synaptic transmission. In contrast, in area CA1, synaptic transmission was impaired while measures of synaptic plasticity remained intact (Palop et al., 2007).
Other evidence for a direct linkage between hippocampal anatomy and hippocampal physiology comes from the area of adult neurogenesis. The neurogenesis process refers to the acquisition of new neurons on the hippocampus of the adult brain and is associated with enhanced hippocampal synaptic function and learning ability (Deng et al., 2010). Manipulations such as caloric restriction, exercise and hormones can enhance neurogenesis and increase synaptic transmission and plasticity (Kapoor et al., 2015; Trivino-Paredes et al., 2016; Deng et al., 2010). A reciprocal relationship also exists whereby increases in hippocampal neural activity serves to increase neurogenesis (Bruel-Jungerman et al., 2007, Bruel-Jungerman et al., 2009, Kameda et al., 2012). Manipulations that decrease hippocampal neurogenesis including exposure to antidepressants, hormone disruption, radiation, genetic ablation, stress, and alcohol are also associated with impaired synaptic function (Herrera et al., 2003; Saxe et al., 2006; Gilbert et al., 2016; Montero-Pedrazuela et al., 2006; Gil-Mohapel et al., 2010).
Temporal Evidence
The temporal nature of this KER is developmental (Seed et al., 2005). This has been demonstrated in multiple studies. A few examples detailed above defined critical periods for the manipulation that alters the structural development of the hippocampus that persists to adulthood to disrupt the synaptic physiology measured in the hippocampus in adulthood (Lee et al., 2015; Grant et al., 1992). A more limited number of ‘rescue’ experiments have been reported. As described above in Empirical Evidence supporting this KER, Lee et al (2015), using an in vitro model, demonstrated impaired synaptogenesis that was dependent on the timing of the infection and could be eliminated with overexpression of NRG2. In Spliker et al. (2016), BDNF application rescued the morphological deficits in hippocampal pyramidal neurons from Jacob/Nsmf mice. Knockout of PSD-95 which altered spine density and morphology resulting in impaired long-term depression in CA1 neurons (decreased synaptic strength) that was rescued by overexpression of PSD-95 (Schnell et al.,2002; Ehrlich & Malinow, 2004). Similarly, in Schmeisser et al (2019) IKK/NF- B blockade in hippocampus of mutant animals reduced levels of mature spines and postsynaptic proteins (PSD95, SAP97, GluA1) and AMPAR-mediated basal synaptic transmission which was restored by exogenous application of Igf2 (IKK/NF- B target).
Dose-Response Evidence
Dose-response data is lacking for this KER. For future research, it is critical to generate data in which the upstream KE is modulated in a ‘dose-response’ manner to better support the causative relationship.

Uncertainties and inconsistencies:
There are no inconsistencies in this KER, but there are uncertainties. Although several examples are evident to demonstrate direct linkages between alterations in hippocampal anatomy and disruptions in hippocampal physiology, there is not a common cellular mechanism, anatomical insult, or signature pattern of synaptic impairment that defines a common anatomically driven physiological phenotype. In addition, it is also known that there is an interaction between physiological and anatomical development, where anatomy develops first, and can be ‘reshaped’ by the ongoing maturation of physiological function (e.g., Kutsarova et al., 2017). The scientific understanding of the causative, interactive, and quantitative relationship between the two KEs is currently incomplete.

Known modulating factors:
There are currently no known modulating factors.

Quantitative understanding:
The scientific understanding of the causative and quantitative relationship between the two KEs is currently incomplete.

Response-response relationship:
Although there are several examples of direct links between changes in hippocampal anatomy and disruptions in hippocampal physiology, there is not one mechanism, one anatomical insult, or one signature pattern of synaptic impairment that accompanies each of these treatments. Information does not exist to develop quantitative relationships between the KEs in this KER. Publications that utilize knock-out and mutant models have not provided ‘dose-response’ information for anatomy-physiology relationships.

Feedback loops:
There are currently no known Feedforward/Feedback loops influencing this KER.

Taxonomic applicability:
Most data in support of this KER are from rodent models, supported by limited evidence in humans. The evolutionary conservation of hippocampal anatomy in mammals, birds, and reptiles (see Hevner, 2016; Streidter, 2015) suggests, with some uncertainty, that this KER is also applicable to multiple species.

References:
Andersen, P., Morris,R., Amaral,D., Bliss,T., O'Keefe, J. (Editors). The Hippocampus Book. Oxford University Press, 2006. ISBN: 9780195100273
Berman RF, Hannigan JH. Effects of prenatal alcohol exposure on the hippocampus: spatial behavior, electrophysiology, and neuroanatomy. Hippocampus. 2000;10(1):94-110.
Bruel-Jungerman E, Davis S, Laroche S (2007) Brain plasticity mechanisms and memory: a party of four. Neuroscientist 13:492-505.
Bruel-Jungerman E, Veyrac A, Dufour F, Horwood J, Laroche S, Davis S (2009) Inhibition of PI3K-Akt signaling blocks exercise-mediated enhancement of adult neurogenesis and synaptic plasticity in the dentate gyrus. PLoS ONE 4(11): e7901. doi:10.1371/journal.pone.000790
Deng, W., Aimone, J. & Gage, F. New neurons and new memories: how does adult hippocampal neurogenesis affect learning and memory?. Nat Rev Neurosci 11, 339–350 (2010). https://doi.org/10.1038/nrn2822
Ehrlich I, Malinow R (2004), Postsynaptic Density 95 controls AMPA Receptor Incorporation during Long-Term Potentiation and Experience-Driven Synaptic Plasticity. J Neurosci 24:916–927
Ehrlich I, Klein M, Rumpel S, Malinow R. 2007, PSD-95 is required for activity-driven synapse stabilization PNAS, 104, 4176–4181
Gilbert ME, Goodman JH, Gomez J, Johnstone AF, Ramos RL. Adult hippocampal neurogenesis is impaired by transient and moderate developmental thyroid hormone disruption. Neurotoxicology. 2016 Dec 31;59:9-21.
Gil-Mohapel J, Boehme F, Kainer L, Christie BR. Hippocampal cell loss and neurogenesis after fetal alcohol exposure: insights from different rodent models.Brain Res Rev. 2010 Sep 24;64(2):283-303.
Grant SG, O'Dell TJ, Karl KA, Stein PL, Soriano P, Kandel ER. Impaired long-term potentiation, spatial learning, and hippocampal development in fyn mutant mice. Science. 1992 Dec 18;258(5090):1903-10.
Harris KM, Teyler TJ. Developmental onset of long-term potentiation in area CA1 of the rat hippocampus. J Physiol. 1984 Jan;346:27-48.
Herrera DG, Yague AG, Johnsen-Soriano S, Bosch-Morell F, Collado-Morente L, Muriach M, Romero FJ, Garcia-Verdugo JM (2003) Selective impairment of hippocampal neurogenesis by chronic alcoholism: protective effects of an antioxidant. Proc Natl Acad Sci U S A 100:7919-7924.
Hevner RF. Evolution of the mammalian dentate gyrus. J Comp Neurol. 2016 524(3):578-94.
Hosokawa T., Rusakov DA, Bliss TVP, and Fine A: Repeated Confocal Imaging of Individual Dendritic Spines in the Living Hippocampal Slice: Evidence for Changes in Length and Orientation Associated with Chemically Induced LTP. The Journal of Neuroscience, August 1995, 75(8): 5580-5573
Ieraci A, Herrera DG. Single alcohol exposure in early life damages hippocampal stem/progenitor cells and reduces adult neurogenesis. Neurobiol Dis. 2007 Jun;26(3):597-605.
Kameda M, Taylor CJ, Walker TL, Black DM, Abraham WC, Bartlett PF (2012) Activation of latent precursors in the hippocampus is dependent on long-term potentiation. Transl Psychiatry 2:e72.
Kapoor R, Fanibunda SE, Desouza LA, Guha SK, Vaidya VA (2015) Perspectives on thyroid hormone action in adult neurogenesis. J Neurochem 133:599-616.
Knowles WD, Normal anatomy and neurophysiology of the hippocampal formation. J Clin Neurophysiol. 1992 Apr;9(2):252-63.
Kutsarova E, Munz M, Ruthazer ES. Rules for Shaping Neural Connections in the Developing Brain. Front Neural Circuits. 2017. 10:111. doi: 10.3389/fncir.2016.00111.
Lee KH, Lee H, Yang CH, Ko JS, Park CH, Woo RS, Kim JY, Sun W, Kim JH, Ho WK, Lee SH. Bidirectional Signaling of Neuregulin-2 Mediates Formation of GABAergic Synapses and Maturation of Glutamatergic Synapses in Newborn Granule Cells ofPostnatal Hippocampus. J Neurosci. 2015 Dec 16;35(50):16479-93.
Lessmann V, Stroh-Kaffei S, Steinbrecher V, Edelmann E, Brigadski T, Kilb W, Luhmann HJ. The expression mechanism of the residual LTP in the CA1 region of BDNF k.o. mice is insensitive to NO synthase inhibition. Brain Res. 2011. 1391:14-23.
Matsuzaki M, Ellis-Davies GC, Nemoto T, Miyashita Y, Iino M, Kasai H. Dendritic spine geometry is critical for AMPA receptor expression in hippocampal CA1 pyramidal neurons. Nat Neurosci. 2001 Nov;4(11):1086-92.
Montero-Pedrazuela A, Venero C, Lavado-Autric R, Fernandez-Lamo I, Garcia-Verdugo JM, Bernal J, Guadano-Ferraz A (2006) Modulation of adult hippocampal neurogenesis by thyroid hormones: implications in depressive-like behavior. Mol Psychiatry 11:361-371.
Noguchi J, Nagaoka A, Watanabe S, Ellis-Davies GC, Kitamura K, Kano M, Matsuzaki M, Kasai H. In vivo two-photon uncaging of glutamate revealing the structure-function relationships of dendritic spines in the neocortex of adult mice. J Physiol. 2011 May 15;589(Pt 10):2447-57.
Palop JJ, Chin J, Roberson ED, Wang J, Thwin MT, Bien-Ly N, Yoo J, Ho KO, Yu GQ, Kreitzer A, Finkbeiner S, Noebels JL, Mucke L. Aberrant excitatory neuronal activity and compensatory remodeling of inhibitory hippocampal circuits in mouse models of Alzheimer's disease. Neuron. 2007 Sep 6;55(5):697-711.
Panja, D. and C. R. Bramham (2014). "BDNF mechanisms in late LTP formation: A synthesis and breakdown." Neuropharmacology 76 Pt C: 664-676.Schultz C, Engelhardt M. Anatomy of the hippocampal formation. Front Neurol Neurosci. 2014. 34:6-17
Saxe MD, Battaglia F, Wang JW, Malleret G, David DJ, Monckton JE, Garcia AD, Sofroniew MV, Kandel ER, Santarelli L, Hen R, Drew MR. Ablation of hippocampal neurogenesis impairs contextual fear conditioning and synaptic plasticity in the dentate gyrus. Proc Natl Acad Sci U S A. 2006 Nov 14;103(46):17501-6.
Schmeisser MJ, Baumann B, Johannsen S, Vindedal GF, Jensen V, Hvalby OC, Sprengel R, Seither Maqbool A, Magnutzki A, Lattke M, Oswald F, Boecker TM, Wirth T. 2012, Cellular/Molecular IB Kinase/Nuclear Factor B-Dependent Insulin-Like Growth Factor 2 (Igf2) Expression Regulates Synapse Formation and Spine Maturation via Igf2 Receptor Signaling. The Journal of Neuroscience: 32(16):5688 –5703
Schnell E, Sizemore M, Karimzadegan S, Chen L, Bredt DS, Nicoll RA (2002), Direct interactions between PSD-95 and stargazin control synaptic AMPA receptor number Proc Natl Acad Sci USA 99:13902–13907.
Schultz C, Engelhardt M. Anatomy of the hippocampal formation. Front Neurol Neurosci. 2014. 4:6-17.
Seed J, Carney EW, Corley RA, Crofton KM, DeSesso JM, Foster PM, Kavlock R, Kimmel G, Klaunig J, Meek ME, Preston RJ, Slikker W Jr, Tabacova S, Williams GM, Wiltse J, Zoeller RT, Fenner-Crisp P and Patton DE, 2005. Overview: Using mode of action and life stage information to evaluate the human relevance of animal toxicity data. Critical reviews in toxicology , 35:664-72.
Spilker C, Nullmeier S, Grochowska KM, Schumacher A, Butnaru I, Macharadze T, Gomes GM, Yuanxiang P, Bayraktar G, Rodenstein C, Geiseler C, Kolodziej A, Lopez-Rojas J, Montag D, Angenstein F, Bär J, D'Hanis W, Roskoden T, MikhaylovaM, Budinger E, Ohl FW, Stork O, Zenclussen AC, Karpova A, Schwegler H and Kreutz MR,2016. A Jacob/Nsmf Gene Knockout Results in Hippocampal Dysplasia and Impaired BDNFSignaling in Dendritogenesis. PLoS Genetics. 12(3): e1005907. https://doi.org/10.1371/journal.pgen.1005907
Striedter GF. Evolution of the hippocampus in reptiles and birds. J Comp Neurol. 2016 Feb 15;524(3):496-517
Tønnesen J, Katona G, Rózsa B, Nägerl UV. Spine neck plasticity regulates compartmentalization of synapses. Nat Neurosci. 2014 May;17(5):678-85.
Triviño-Paredes J, Patten AR, Gil-Mohapel J, Christie BR. The effects of hormones and physical exercise on hippocampal structural plasticity. Front Neuroendocrinol. 2016. 41:23-43.
Zhou Q, Koichi J.Homma KJ, Poo M., 2004, Shrinkage of Dendritic Spines Associated with Long-Term Depression of Hippocampal Synapses. Neuron, 44 (5):749-757